XylR regulon
Bacteroides plebeius DSM 17135, RegPrecise 3

Biological process: Xylose utilization
Effector: Xylose
Regulator family: NrtR
Regulator locus tag: BACPLE_02263
Regulog: XylR - Bacteroidaceae
Regulator type: Transcription factor
Regulation mode: repressor
Size: 4 genes in 1 operons
Method: comparative genomics reconstruction; positions are relative to the first gene's start codon

Regulated operons:
- xylR-xylB-xylA-xylE. Sites: CATATTGTATGAACTACAAAAAC at -147 (score 5.8); GATATTGTATCAAATAAGATATT at -114 (score 5.2). Genes: xylR (BACPLE_02263): Predicted regulator of xylose utilization, NrtR family; xylB (BACPLE_02264): Xylulose kinase (EC 2.7.1.17); xylA (BACPLE_02265): Xylose isomerase (EC 5.3.1.5); xylE (BACPLE_02266): D-xylose proton-symporter XylE.
